Arid5a stabilizes interleukin 6 (IL-6) and Stat3 messenger RNAs (mRNAs)
Interleukin (IL-6) Immunotherapy. Toshio Tanaka, et al. Cold Spring Harb Perspect Biol. 2018 Aug;10(8):a028456. PMC6071487, F3

Arid5a stabilizes interleukin 6 (IL-6) and Stat3 messenger RNAs (mRNAs). Toll-like receptor (TLR)4 recognizes lipopolysaccharide (LPS) and induces IL-6 mRNA via activation of the signaling pathway of nuclear factor of κB (NF-κB). Regnase-1 promotes IL-6 mRNA degradation in ribosomes and the endoplasmic reticulum, whereas Arid5a inhibits the destabilizing effect of Regnase-1. Roquin, which requires deadenylase for its function, degrades inactive mRNA in stress granules and processing bodies. In naïve CD4+ T cells, IL-6 activates signal transducers and activators of transcription (STAT)3 and induces transcription of IL-6-target genes, including Arid5a, which protects STAT3 mRNA from the degrading effect of Regnase-1. The regulation of IL-6 and STAT3 mRNAs by Arid5a is important for the IL-6 production and strength of the IL-6R-mediated signaling. MyD88, Myeloid differentiation primary response 88; IκB, inhibitor of NF-κB; UTR, untranslated region.

Automatic matches of the figure's words to Homo sapiens gene names (unchecked): TLR4, MYD88, ARID5A, PYY, STAT3
